Pathway: FMN biosynthesis
Organism: Thermococcus kodakarensis (strain ATCC BAA-918 / JCM 12380 / KOD1) (Pyrococcus kodakaraensis (strain KOD1))

Class: Cofactor biosynthesis

Sub-pathway: FMN from riboflavin (CTP route)
Step 1 of 1: Riboflavin kinase, gene ribK (TK1272), UniProt Q5JGN9, EC 2.7.1.161
  riboflavin + CTP = CDP + FMN + H(+) [RHEA:25021]
  Cofactors: Mg(2+)
